Organism: Rickettsia akari (strain Hartford)

Sub-pathway: acetyl-CoA from acetate
Step 1 of 2: Acetate kinase, gene ackA (A1C_00830), UniProt A8GM71, EC 2.7.2.1
  acetate + ATP = acetyl phosphate + ADP [RHEA:11352]
  Cofactors: Mg(2+), Mn(2+)
  Location: Cytoplasm
  Evidence for the pathway: by sequence model

Pathway: acetyl-CoA biosynthesis (metabolic intermediate biosynthesis) in Rickettsia akari (strain Hartford).
